Type: complex
Organism: Homo sapiens

Curated causal relations that act on it:
- BCR-ABL (fusion protein) down-regulates the activity of [this complex] (indirect).
  Evidence (PMID 11684015; Homo sapiens, 32D cell): BCR/ABL Tyrosine Kinase Enhances Expression of RAD51 by Stimulation of STAT5-Mediated Transactivation and Inhibition of Caspase-3-Dependent Degradation 
- CASP3 (Caspase-3) is a component of [this complex]; regulator modified by cleavage:Asp28.
  Evidence (PMID 15115390): Caspases are expressed as inactive proenzymes of 30−50 kDa that include an amino-terminal domain of variable length and sequence that is followed by two domains of conserved sequences:  a large subunit (approximately 20 kDa, designated p17 in caspase-3) and a small carboxy-terminal subunit (approximately 10 kDa, designated p12 in caspase-3). Activation is accomplished by proteolytic cleavage between these domains and subsequent assembly of heterotetramers that contain two copies each of the large and small subunits but lack the amino-terminal domains.

Regulated entity: Caspase 3 complex
Identifier: SIGNOR-C221
Members: CASP3